GPKOW (Homo sapiens): relations recorded in Comparative Toxicogenomics Database
Gene-to-gene relations here were derived automatically, often by joining two papers through a shared chemical. They need not mean that one gene acts on the other.

GPKOW has its state changed by ABCC1 [PMID 12018890, 23052202, 26598702]; AQP9 [PMID 15336539, 16968895, 19100828, 23563754, 25953102, 26598702]; CSF3 [PMID 22940758, 26598702]; OGA; SLC2A1 [PMID 17064664, 26598702].
GPKOW is affected by 17beta-estradiol [PMID 20823114]; 5-azacytidine [PMID 20823114]; Arsenic [PMID 25304211]; Arsenic Trioxide [PMID 26598702]; Cuprizon [PMID 34122009]; FR900359 [PMID 37730182]; Lactic Acid [PMID 30851411]; N(alpha)-methyl-L-tryptophan [PMID 31054353]; Selenium [PMID 19244175]; Vitamin E [PMID 19244175]; acrylamide [PMID 32763439]; aflatoxin B1 [PMID 27153756]; aristolochic acid A [PMID 33212167]; atrazine [PMID 22378314]; benzatropine [PMID 34122009]; benzo[a]pyrene [PMID 27901495, 30157460]; bisphenol A [PMID 31601247]; bucladesine [PMID 20823114]; caffeine [PMID 35688186]; cobalt dichloride [PMID 19376846]; deoxynivalenol [PMID 31863870, 35307453]; doxorubicin [PMID 29803840]; enzyme inhibitor [PMID 23301498]; fonofos [PMID 22847954]; fulvestrant [PMID 31601247].
GPKOW is affected by hydrogen peroxide [PMID 20044591]; ivermectin [PMID 32959892]; lead(0) [PMID 19921347]; medroxyprogesterone acetate [PMID 20823114]; methyl methanesulfonate [PMID 23649840, 26011545]; parathion [PMID 22847954]; quercetin [PMID 35688186]; sunitinib [PMID 31533062]; terbufos [PMID 22847954]; valproic acid [PMID 25979313].